PRRX2-UCHL1 complex
Homo sapiens, CORUM

Cell line: HeLa cells
Purification: coimmunoprecipitation
Reference: PMID 29339092

Subunits (2):
- PRRX2 (paired related homeobox 2): Paired mesoderm homeobox protein 2
- UCHL1 (ubiquitin C-terminal hydrolase L1): Ubiquitin carboxyl-terminal hydrolase isozyme L1
